Pathway figure: Functionally annotated network of genes involved in the hypertension-hypotension axis whose expression across the GTEx population is correlated and anticorrelated with the AGTR1 and AGTR2 receptors
Paper: A mechanistic model and therapeutic interventions for COVID-19 involving a RAS-mediated bradykinin storm. Michael R Garvin, et al. eLife. 2020;9:e59177. PMC7410499, F1
Text mining of the figure suggests these Homo sapiens genes: AN, MAG, CTSA, ACE

Caption: When ACE is downregulated and ACE2 and the BK pathway is upregulated in the lungs of COVID-19 patients it leads to the hypotension, vascular permeability, and the Bradykinin Storm that explains much of COVID-19 symptomatology. As can be seen broadly across the figure, the resulting dysfunction caused by this imbalance will likely have a significant impact on the immune response by increasing processes on the right and decreasing those on the left. Genes are hexagons, highlighted colored genes of the AGTR1 cluster are associated with vasoconstriction and their connections to other enriched features are via pink edges; green highlighted genes in the AGTR2 cluster are those associated with fluid balance and vasodilation and their connections to enriched features are shown as light green edges. Figure is made from two gene cluster input to http://toppcluster.cchmc.org using FDR cutoff of 0.05 for network output and xgmml output to Cytoscape.
